Left side:
- pheophorbide a [pheophorbide a(2−)] (inside): CHEBI:58687; formula C35H34N4O5, charge -2; SMILES C=Cc1c(C)c2cc3nc(c4c5[nH]c(cc6nc(cc1[nH]2)C(C)=C6CC)c(C)c5C(=O)[C-]4C(=O)OC)[C@@H](CCC(=O)[O-])[C@@H]3C
- ATP [ATP(4−)]: CHEBI:30616; formula C10H12N5O13P3, charge -4; SMILES Nc1ncnc2c1ncn2[C@@H]1O[C@H](COP(=O)([O-])OP(=O)([O-])OP(=O)([O-])[O-])[C@@H](O)[C@H]1O
- H2O [water]: CHEBI:15377; formula H2O, charge 0; SMILES O
Right side:
- pheophorbide a [pheophorbide a(2−)] (outside): CHEBI:58687; formula C35H34N4O5, charge -2; SMILES C=Cc1c(C)c2cc3nc(c4c5[nH]c(cc6nc(cc1[nH]2)C(C)=C6CC)c(C)c5C(=O)[C-]4C(=O)OC)[C@@H](CCC(=O)[O-])[C@@H]3C
- ADP [ADP(3−)]: CHEBI:456216; formula C10H12N5O10P2, charge -3; SMILES Nc1ncnc2c1ncn2[C@@H]1O[C@H](COP(=O)([O-])OP(=O)([O-])[O-])[C@@H](O)[C@H]1O
- phosphate [hydrogenphosphate]: CHEBI:43474; formula HO4P, charge -2; SMILES O=P([O-])([O-])O
- H(+) [hydron]: CHEBI:15378; formula H, charge 1; SMILES [H+]
Reaction SMILES (left to right): C=CC1=C(C)/C2=C/C3=N/C(=C4\C5=C(C(=O)[C-]4C(=O)OC)/C(C)=C(/C=C4\N=C(/C=C/1N2)C(C)=C4CC)N5)[C@@H](CCC(=O)[O-])[C@@H]3C.NC1=NC=NC2=C1N=CN2[C@@H]1O[C@H](COP(=O)([O-])OP(=O)([O-])OP(=O)([O-])[O-])[C@@H](O)[C@H]1O.[H]O[H]>>C=CC1=C(C)/C2=C/C3=N/C(=C4\C5=C(C(=O)[C-]4C(=O)OC)/C(C)=C(/C=C4\N=C(/C=C/1N2)C(C)=C4CC)N5)[C@@H](CCC(=O)[O-])[C@@H]3C.NC1=NC=NC2=C1N=CN2[C@@H]1O[C@H](COP(=O)([O-])OP(=O)([O-])[O-])[C@@H](O)[C@H]1O.O=P([O-])([O-])O.[H+]
Status: approved, transport across a membrane, chemically balanced.

Enzymes curated in Swiss-Prot (11 proteins, 8 organisms):
- Homo sapiens (Human): ABCB6, ATP-binding cassette sub-family B member 6 (Q9NP58; physiological direction left-to-right; experimental; PMID:17661442, PMID:23792964); ABCG2, Broad substrate specificity ATP-binding cassette transporter ABCG2 (Q9UNQ0; physiological direction left-to-right; by similarity)
- Mus musculus (Mouse): Abcg2, Broad substrate specificity ATP-binding cassette transporter ABCG2 (Q7TMS5; physiological direction left-to-right; experimental; PMID:17145775); Abcb6, ATP-binding cassette sub-family B member 6 (Q9DC29; physiological direction left-to-right; by similarity)
- Bos taurus (Bovine): ABCG2, Broad substrate specificity ATP-binding cassette transporter ABCG2 (Q4GZT4; physiological direction left-to-right; by similarity)
- Macaca mulatta (Rhesus macaque): ABCG2, Broad substrate specificity ATP-binding cassette transporter ABCG2 (Q5MB13; physiological direction left-to-right; by similarity)
- Mesocricetus auratus (Golden hamster): ABCB6, ATP-binding cassette sub-family B member 6 (A0A125QXJ1; physiological direction left-to-right; by similarity)
- Rattus norvegicus (Rat): Abcb6, ATP-binding cassette sub-family B member 6 (O70595; physiological direction left-to-right; by similarity); Abcg2, Broad substrate specificity ATP-binding cassette transporter ABCG2 (Q80W57; physiological direction left-to-right; by similarity)
- Sus scrofa (Pig): ABCG2, Broad substrate specificity ATP-binding cassette transporter ABCG2 (Q8MIB3; physiological direction left-to-right; by similarity)
- Xenopus tropicalis (Western clawed frog) (Silurana tropicalis): abcb6, ATP-binding cassette sub-family B member 6 (Q08D64; physiological direction left-to-right; by similarity)

Literature: PMID:12429862

These participants make up RHEA:61360: pheophorbide a(in) + ATP + H2O = pheophorbide a(out) + ADP + phosphate + H(+)
